L-histidine degradation into L-glutamate in Picrophilus torridus (strain ATCC 700027 / DSM 9790 / JCM 10055 / NBRC 100828 / KAW 2/3)

Class: Amino-acid degradation

Sub-pathway: N-formimidoyl-L-glutamate from L-histidine
Step 3 of 3: Imidazolonepropionase, gene hutI (PTO0105), UniProt Q6L2W1, EC 3.5.2.7
  4-imidazolone-5-propanoate + H2O = N-formimidoyl-L-glutamate [RHEA:23660]
  Cofactors: Zn(2+), Fe(3+)
  Location: Cytoplasm
  Evidence for the pathway: by sequence model

Sub-pathway: L-glutamate from N-formimidoyl-L-glutamate (transferase route)
Step 1 of 1: Glutamate formimidoyltransferase, gene PTO1242, UniProt Q6KZM5, EC 2.1.2.5, 6.3.3.2
  (6S)-5-formyl-5,6,7,8-tetrahydrofolate + L-glutamate = N-formyl-L-glutamate + (6S)-5,6,7,8-tetrahydrofolate + H(+) [RHEA:23240] PMID:20952389
  5-formimidoyltetrahydrofolate + L-glutamate = N-formimidoyl-L-glutamate + (6S)-5,6,7,8-tetrahydrofolate [RHEA:15097] PMID:20952389
  (6S)-5-formyl-5,6,7,8-tetrahydrofolate + ATP = (6R)-5,10-methenyltetrahydrofolate + ADP + phosphate [RHEA:10488] PMID:20952389
  Location: Cytoplasm
